Cholesterol 25-hydroxylase (CH25H, UniProt O95992)

Organism: Homo sapiens
Cofactors: Iron
EC: 1.14.99.38

Reactions catalysed
Cholesterol + AH2 + Oxygen => 25-Hydroxycholesterol + A + Water

Function
Catalyzes the formation of 25-hydroxycholesterol from cholesterol, leading to repress cholesterol biosynthetic enzymes. May play an important role in regulating lipid metabolism by synthesizing a corepressor that blocks sterol regulatory element binding protein (SREBP) processing. In testis, production of 25-hydroxycholesterol by macrophages may play a role in Leydig cell differentiation.